UDP-D-glucose + alpha-D-Glucose 6-phosphate <=> UDP + Trehalose 6-phosphate
KEGG reaction R06226

Equation
UDP-D-glucose + alpha-D-Glucose 6-phosphate <=> UDP + Trehalose 6-phosphate

Compounds
alpha-D-Glucose 6-phosphate (C00668, C6H13O9P)

Enzymes
alpha,alpha-trehalose-phosphate synthase (UDP-forming) (EC 2.4.1.15)

Comment
Same as: R02737
